# SPTAN1
Organism: Homo sapiens

Complexes listed under this subunit:
1. SPTAN1 x2 [PDB; PDB:3fb2, PDB:3f31]
2. SPTAN1 x2, PHACTR1 x2 [PDB; PDB:6zeh]
3. Non-erythrocytic spectrin: SPTBN2, SPTAN1 [SIGNOR]
4. Non-erythrocytic spectrin: SPTAN1, SPTBN4 [SIGNOR]
5. Non-erythrocytic spectrin: SPTAN1, SPTBN5 [SIGNOR]
6. Non-erythrocytic spectrin: SPTBN1, SPTAN1 [SIGNOR, hu.MAP2]